ModelSEED biochemistry: EC 4.4.1 (part 2 of 2)

119 reactions.

rxn15370 | Cysteine hydrogen-sulfide-lyase (adding HCN) | HCN + D-Cysteine => H+ + H2S + L-3-Cyanoalanine | EC 4.4.1.9; KEGG R02846
rxn19997 | beta-cyano-L-alanine synthase | L-Cysteine + HCN => H+ + H2S + L-3-Cyanoalanine | EC 4.4.1.9; KEGG R02846, R03524; MetaCyc L-3-CYANOALANINE-SYNTHASE-RXN; Rhea 17821, 17822, 17823, 17824; also called Cysteine hydrogen-sulfide-lyase (adding HCN); L-3-cyanoalanine synthase; L-cysteine hydrogen-sulfide-lyase (adding HCN); L-cysteine hydrogen-sulfide-lyase (adding hydrogen cyanide, L-3-cyanoalanine-forming); obsolete duplicate of rxn02516, rxn15369
rxn31670 | Cysteine hydrogen-sulfide-lyase (adding HCN) | HCN + Cysteine => ADP + H2S + L-3-Cyanoalanine | EC 4.4.1.9; not balanced as written (MI:C:10/H:11/N:5/O:10/P:2|CI:-4)
rxn00651 | L-cysteine hydrogen-sulfide-lyase (adding sulfite; L-cysteate-forming) | H+ + H2S + L-Cysteate => Sulfite + L-Cysteine | EC 4.4.1.10; KEGG R00901; MetaCyc CYSTEINE-LYASE-RXN; Rhea 20916, 20917, 20918, 20919; also called L-Cysteine hydrogen-sulfide-lyase (adding sulfite); L-cysteine hydrogen-sulfide-lyase (adding sulfite); L-cysteine hydrogen-sulfide-lyase (adding sulfite, L-cysteate-forming); L-cysteine hydrogen-sulfide-lyase (adding sulfite
rxn00456 | L-methionine methanethiol-lyase (deaminating;2-oxobutanoate-forming) | H2O + L-Methionine <=> NH3 + 2-Oxobutyrate + MTTL | EC 4.4.1.11; KEGG R00654; MetaCyc METHIONINE-GAMMA-LYASE-RXN; BiGG METGL; Rhea 23800, 23801, 23802, 23803; also called L-Methionine methanethiol-lyase (deaminating); L-methioninase; L-methionine gamma-lyase; L-methionine methanethiol-lyase (deaminating)
rxn14359 | L-methionine methanethiol-lyase | L-Methionine <=> MTTL + 2-Aminobut-2-enoate | EC 4.4.1.11; dG'0 5.0 +/- 0.7 kcal/mol (eQuilibrator); KEGG R08635; MetaCyc RXN-14301
rxn30078 | methionine g-lyase | H2O + L-Methionine <=> NH3 + 2-Oxobutyrate + MTTL | EC 4.4.1.11; KEGG R00654; MetaCyc METHIONINE-GAMMA-LYASE-RXN; BiGG METGL; Rhea 23800, 23801, 23802, 23803; also called L-Methionine methanethiol-lyase (deaminating); L-methioninase; L-methionine gamma-lyase; L-methionine methanethiol-lyase (deaminating); obsolete duplicate of rxn00456, rxn30731
rxn30731 | METHIONINE-GAMMA-LYASE-RXN | H2O + L-Methionine <=> NH3 + 2-Oxobutyrate + MTTL | EC 4.4.1.11; KEGG R00654; MetaCyc METHIONINE-GAMMA-LYASE-RXN; BiGG METGL; Rhea 23800, 23801, 23802, 23803; also called L-Methionine methanethiol-lyase (deaminating); L-methioninase; L-methionine gamma-lyase; L-methionine methanethiol-lyase (deaminating); obsolete duplicate of rxn00456, rxn30078
rxn06404 | RS-CH2-CH(NH3+)COO- thiol-lyase (deaminating) | H2O + H+ + S-Aryl-L-cysteine <=> NH3 + Pyruvate + RSH | EC 4.4.1.13; KEGG R03528; not balanced as written (MI:C:-1/H:-1/N:1)
rxn19349 | glutamine transaminase K/cysteine conjugate beta-lyase | H2O + S-Substituted-L-Cysteines <=> NH3 + Pyruvate + Thiols | EC 4.4.1.13; MetaCyc CYSTEINE-S-CONJUGATE-BETA-LYASE-RXN, RXN-6763; also called L-cysteine-S-conjugate thiol-lyase (deaminating); L-cysteine-S-conjugate thiol-lyase (deaminating, pyruvate-forming); cysteine conjugate beta-lyase; cysteine-S-conjugate beta-lyase
rxn40895 | unnamed reaction | H2O + 3-(Ethylthio)alanine <=> NH3 + Pyruvate + ethanethiol | EC 4.4.1.13; dG'0 -0.1 +/- 0.7 kcal/mol (eQuilibrator); MetaCyc RXN-19562; Rhea 64760, 64761, 64762, 64763
rxn00128 | S-adenosyl-L-methionine methylthioadenosine-lyase (1-aminocyclopropane-1-carboxylate-forming) | S-Adenosyl-L-methionine <=> H+ + 5-Methylthioadenosine + 1-Aminocyclopropane-1-carboxylate | EC 4.4.1.14; KEGG R00179; MetaCyc 4.4.1.14-RXN; Rhea 21744, 21745, 21746, 21747; also called 1-aminocyclopropane-1-carboxylate synthase; 1-aminocyclopropane-1-carboxylate synthetase; 1-aminocyclopropane-1-carboxylic acid synthase; 1-aminocyclopropanecarboxylate synthase
rxn27619 | 4.4.1.14-RXN.d | S-Adenosyl-L-methionine <=> H+ + 5-Methylthioadenosine + 1-Aminocyclopropane-1-carboxylate | EC 4.4.1.14; KEGG R00179; MetaCyc 4.4.1.14-RXN; Rhea 21744, 21745, 21746, 21747; also called 1-aminocyclopropane-1-carboxylate synthase; 1-aminocyclopropane-1-carboxylate synthetase; 1-aminocyclopropane-1-carboxylic acid synthase; 1-aminocyclopropanecarboxylate synthase; obsolete duplicate of rxn00128, rxn33519, rxn37998, rxn37999
rxn33519 | 1-aminocyclopropane-1-carboxylate synthase | S-Adenosyl-L-methionine <=> H+ + 5-Methylthioadenosine + 1-Aminocyclopropane-1-carboxylate | EC 4.4.1.14; KEGG R00179; MetaCyc 4.4.1.14-RXN; Rhea 21744, 21745, 21746, 21747; also called 1-aminocyclopropane-1-carboxylate synthetase; 1-aminocyclopropane-1-carboxylic acid synthase; 1-aminocyclopropanecarboxylate synthase; ACC synthase; obsolete duplicate of rxn00128, rxn27619, rxn37998, rxn37999
rxn37998 | 4.4.1.14-RXN.e | S-Adenosyl-L-methionine <=> H+ + 5-Methylthioadenosine + 1-Aminocyclopropane-1-carboxylate | EC 4.4.1.14; KEGG R00179; MetaCyc 4.4.1.14-RXN; Rhea 21744, 21745, 21746, 21747; also called 1-aminocyclopropane-1-carboxylate synthase; 1-aminocyclopropane-1-carboxylate synthetase; 1-aminocyclopropane-1-carboxylic acid synthase; 1-aminocyclopropanecarboxylate synthase; obsolete duplicate of rxn00128, rxn27619, rxn33519, rxn37999
rxn37999 | 4.4.1.14-RXN.n | S-Adenosyl-L-methionine <=> H+ + 5-Methylthioadenosine + 1-Aminocyclopropane-1-carboxylate | EC 4.4.1.14; KEGG R00179; MetaCyc 4.4.1.14-RXN; Rhea 21744, 21745, 21746, 21747; also called 1-aminocyclopropane-1-carboxylate synthase; 1-aminocyclopropane-1-carboxylate synthetase; 1-aminocyclopropane-1-carboxylic acid synthase; 1-aminocyclopropanecarboxylate synthase; obsolete duplicate of rxn00128, rxn27619, rxn33519, rxn37998
rxn01365 | D-cysteine sulfide-lyase (deaminating; pyruvate-forming) | NH3 + Pyruvate + H+ + H2S => H2O + D-Cysteine | EC 4.4.1.15; KEGG R01874; MetaCyc DCYSDESULF-RXN; BiGG CYSDDS, DCYSL; Rhea 11268, 11269, 11270, 11271; also called D-Cysteine sulfide-lyase (deaminating); D-cysteine desulfhydrase; D-cysteine lyase; D-cysteine sulfide-lyase (deaminating)
rxn29999 | D-cysteine desulfhydrase | NH3 + Pyruvate + H+ + H2S => H2O + D-Cysteine | EC 4.4.1.15; KEGG R01874; MetaCyc DCYSDESULF-RXN; BiGG CYSDDS, DCYSL; Rhea 11268, 11269, 11270, 11271; also called D-Cysteine sulfide-lyase (deaminating); D-cysteine lyase; D-cysteine sulfide-lyase (deaminating); D-cysteine sulfide-lyase (deaminating, pyruvate-forming); obsolete duplicate of rxn01365, rxn32747, rxn32748
rxn32747 | D-cysteine desulfhydrase | NH3 + Pyruvate + H+ + H2S => H2O + D-Cysteine | EC 4.4.1.15; KEGG R01874; MetaCyc DCYSDESULF-RXN; BiGG CYSDDS, DCYSL; Rhea 11268, 11269, 11270, 11271; also called D-Cysteine sulfide-lyase (deaminating); D-cysteine lyase; D-cysteine sulfide-lyase (deaminating); D-cysteine sulfide-lyase (deaminating, pyruvate-forming); obsolete duplicate of rxn01365, rxn29999, rxn32748
rxn32748 | D-cysteine desulfhydrase | NH3 + Pyruvate + H+ + H2S => H2O + D-Cysteine | EC 4.4.1.15; KEGG R01874; MetaCyc DCYSDESULF-RXN; BiGG CYSDDS, DCYSL; Rhea 11268, 11269, 11270, 11271; also called D-Cysteine sulfide-lyase (deaminating); D-cysteine lyase; D-cysteine sulfide-lyase (deaminating); D-cysteine sulfide-lyase (deaminating, pyruvate-forming); obsolete duplicate of rxn01365, rxn29999, rxn32747
rxn06420 | L-Selenocysteine reductase | L-Selenocysteine + AH2 <=> L-Alanine + Selenide + A | EC 4.4.1.16; KEGG R03598; not balanced as written (MI:H:2/N:1/O:-3/R:1/S:-2/Se:1)
rxn06421 | L-selenocysteine selenide-lyase (L-alanine-forming) | Selenocysteine + AH2 <=> L-Alanine + Selenide + A | EC 4.4.1.16; KEGG R03599; also called CHLREDRAFT_179884 aminotransferase-like protein [SP:A8JGE3_CHLRE]; not balanced as written (MI:H:1/N:1/R:1|CI:-1)
rxn16207 | Se-methyl-L-selenocysteine methaneselenol-lyase (deaminating; pyruvate-forming) | H2O + Se-Methylselenocysteine <=> NH3 + Pyruvate + Methaneselenol | EC 4.4.1.16; KEGG R09366; MetaCyc RXN-11063; also called Se-methyl-L-selenocysteine methaneselenol-lyase (deaminating; pyruvate-forming)
rxn27103 | L-selenocysteine selenide-lyase (L-alanine-forming) | Selenocysteine + Donor-H2 <=> L-Alanine + H+ + Selenide + Acceptor | EC 4.4.1.16; MetaCyc SELENOCYSTEINE-LYASE-RXN; also called Selenocysteine beta-lyase; Selenocysteine reductase; selenocysteine beta-lyase; selenocysteine lyase; not balanced as written (CPDFORMERROR)
rxn28983 | Selenocysteine beta-lyase | Selenocysteine + Donor-H2 <=> L-Alanine + H+ + Selenide + Acceptor | EC 4.4.1.16; MetaCyc SELENOCYSTEINE-LYASE-RXN; also called L-selenocysteine selenide-lyase (L-alanine-forming); Selenocysteine reductase; selenocysteine lyase; selenocysteine reductase; not balanced as written (CPDFORMERROR); obsolete duplicate of rxn27103
rxn34306 | CHLREDRAFT_179884 aminotransferase-like protein  [SP:A8JGE3_CHLRE] | Selenocysteine + AH2 <=> L-Alanine + Selenide + A | EC 4.4.1.16; KEGG R03599; also called CHLREDRAFT_179884 aminotransferase-like protein [SP:A8JGE3_CHLRE]; L-selenocysteine selenide-lyase (L-alanine-forming); not balanced as written (MI:H:1/N:1/R:1|CI:-1); obsolete duplicate of rxn06421
rxn06171 | Cytochrome c apocytochrome-c-lyase | Cytochrome c <=> Heme + H+ + Apocytochrome c | EC 4.4.1.17; KEGG R02480; Rhea 22648, 22649, 22650, 22651; also called Holocytochrome-c apocytochrome-c-lyase; heme c ligase
rxn19899 | holocytochrome-c synthase | Cytochromes-c <=> Heme + Apocytochromes-c | EC 4.4.1.17; MetaCyc HOLOCYTOCHROME-C-SYNTHASE-RXN; also called cytochrome c heme-lyase; holocytochrome c synthetase; holocytochrome-c apocytochrome-c-lyase; holocytochrome-c apocytochrome-c-lyase (heme-forming)
rxn35397 | heme c ligase (chloroplast) | Heme + H+ + Apocytochrome c <=> Cytochrome c | EC 4.4.1.17; KEGG R02480; Rhea 22648, 22649, 22650, 22651; also called Cytochrome c apocytochrome-c-lyase; Holocytochrome-c apocytochrome-c-lyase; heme c ligase; obsolete duplicate of rxn06171, rxn35398
rxn35398 | heme c ligase (mitochondria) | Heme + H+ + Apocytochrome c <=> Cytochrome c | EC 4.4.1.17; KEGG R02480; Rhea 22648, 22649, 22650, 22651; also called Cytochrome c apocytochrome-c-lyase; Holocytochrome-c apocytochrome-c-lyase; heme c ligase; obsolete duplicate of rxn06171, rxn35397
rxn44235 | unnamed reaction | Cytochromes-c <=> Apocytochromes-c + HEME_C | EC 4.4.1.17; MetaCyc HOLOCYTOCHROME-C-SYNTHASE-RXN; not balanced as written (MI:H:4/S:2|CI:2)
rxn07307 | (2R)-O-phospho-3-sulfolactate sulfo-lyase | (2R)-Phosphosulfolactate <=> Phosphoenolpyruvate + Sulfite | EC 4.4.1.19; KEGG R07476; MetaCyc 4.4.1.19-RXN; Rhea 22784, 22785, 22786, 22787; also called (2R)-2-O-phospho-3-sulfolactate hydrogen-sulfite-lyase (phosphoenolpyruvate-forming); (2R)-phospho-3-sulfolactate synthase; phosphosulfolactate synthase
rxn02194 | (7E,9E,11Z,14Z)-(5S,6S)-5,6-Epoxyicosa-7,9,11,14-tetraenoate:glutathione leukotriene-transferase (epoxide-ring-opening) | GSH + LTA4 <=> Leukotriene C4 | EC 4.4.1.20; KEGG R03059; MetaCyc LEUKOTRIENE-C4-SYNTHASE-RXN; Rhea 17617, 17618, 17619, 17620; also called (7E,9E,11Z,14Z)-(5S,6R)-5,6-epoxyicosa-7,9,11,14-tetraenoate:glutathione leukotriene-transferase (epoxide-ring-opening); (7E,9E,11Z,14Z)-(5S,6R)-6-(glutathion-S-yl)-5-hydroxyicosa-7,9,11,14-tetraenoate glutathione-lyase (epoxide-forming); (7E,9E,11Z,14Z)-(5S,6S)-5,6-Epoxyicosa-7,9,11,14-; (epoxide-ring-opening)
rxn00955 | S-(5-deoxy-D-ribos-5-yl)-L-homocysteine homocysteine-lyase | H2O + S-Ribosylhomocysteine <=> D-Ribose + Homocysteine | EC 4.4.1.21; dG'0 8.3 +/- 2.1 kcal/mol (dGPredictor); also called 5-deoxyribos-5-ylhomocysteinase; [(4S)-4,5-dihydroxypentan-2,3-dione-forming]
rxn05958 | S-ribosylhomocysteine lyase | S-Ribosylhomocysteine => Homocysteine + 4-5-dihydroxy-2-3-pentanedione | EC 4.4.1.21; dG'0 -3.5 +/- 0.7 kcal/mol (eQuilibrator); MetaCyc RIBOSYLHOMOCYSTEINASE-RXN; BiGG RHCCE; Rhea 17753, 17754, 17755, 17756; also called LuxS; S-(5-deoxy-D-ribos-5-yl)-L-homocysteine L-homocysteine-lyase [(4S)-4,5-dihydroxypentan-2,3-dione-forming]; S-ribosylhomocysteinase; S-ribosylhomocysteine cleavage enzyme
rxn14169 | S-(5-deoxy-D-ribos-5-yl)-L-homocysteine homocysteine-lyase [(4S)-4,5-dihydroxypentan-2,3-dione-forming] | S-Ribosylhomocysteine => Homocysteine + N-(3-Oxododecanoyl)homoserine lactone | EC 4.4.1.21; dG'0 -3.5 +/- 0.7 kcal/mol (eQuilibrator); KEGG R01291; also called S-(5-deoxy-D-ribos-5-yl)-L-homocysteine homocysteine-lyase[(4S)-4,5-dihydroxypentan-2,3-dione-forming]
rxn04791 | S-(hydroxymethyl)glutathione synthase | GSH + Formaldehyde <=> S-(Hydroxymethyl)glutathione | EC 4.4.1.22; dG'0 -2.4 +/- 0.7 kcal/mol (eQuilibrator); KEGG R06982; MetaCyc RXN-2961; BiGG FALGTHLs, HMGSs; Rhea 22488, 22489, 22490, 22491; also called Gfa; S-(hydroxymethyl)glutathione formaldehyde-lyase; S-(hydroxymethyl)glutathione formaldehyde-lyase (glutathione-forming); formaldehyde glutathione ligase (spontaneous)
rxn28268 | RXN-2961.m | S-(Hydroxymethyl)glutathione <=> GSH + Formaldehyde | EC 4.4.1.22; dG'0 2.4 +/- 0.7 kcal/mol (eQuilibrator); KEGG R06982; MetaCyc RXN-2961; BiGG FALGTHLs, HMGSs; Rhea 22488, 22489, 22490, 22491; also called Gfa; S-(hydroxymethyl)glutathione formaldehyde-lyase; S-(hydroxymethyl)glutathione formaldehyde-lyase (glutathione-forming); S-(hydroxymethyl)glutathione synthase; obsolete duplicate of rxn04791, rxn32015
rxn32015 | S-(hydroxymethyl)glutathione synthase | GSH + Formaldehyde <=> S-(Hydroxymethyl)glutathione | EC 4.4.1.22; dG'0 -2.4 +/- 0.7 kcal/mol (eQuilibrator); KEGG R06982; MetaCyc RXN-2961; BiGG FALGTHLs, HMGSs; Rhea 22488, 22489, 22490, 22491; also called Gfa; S-(hydroxymethyl)glutathione formaldehyde-lyase; S-(hydroxymethyl)glutathione formaldehyde-lyase (glutathione-forming); formaldehyde glutathione ligase (spontaneous); obsolete duplicate of rxn04791, rxn28268
rxn04014 | (R)-2-hydroxypropyl-CoM:2-mercaptoethanesulfonate lyase (epoxyalkane-ring-forming) | 2-(R)-Hydroxypropyl-CoM <=> CoM + (R)-1,2-Epoxypropane | EC 4.4.1.23; KEGG R05761; MetaCyc 4.2.99.19-RXN; Rhea 19421, 19422, 19423, 19424; also called (R)-1,2-epoxypropane-forming); (R)-2-hydroxypropyl-CoM 2-mercaptoethanesulfonate lyase (cyclizing; (R)-2-hydroxypropyl-CoM:2-mercaptoethanesulfonate lyase; (R)-[or (S)-]2-hydroxypropyl-CoM:2-mercaptoethanesulfonate lyase (epoxyalkane-ring-forming)
rxn04015 | (S)-2-hydroxypropyl-CoM:2-mercaptoethanesulfonate lyase (epoxyalkane-ring-forming) | 2-(S)-Hydroxypropyl-CoM <=> CoM + (S)-1,2-Epoxypropane | EC 4.4.1.23; KEGG R05762; MetaCyc RXN-8805; Rhea 20904, 20905, 20906, 20907; also called (R)-1,2-epoxypropane-forming); (R)-2-hydroxypropyl-CoM 2-mercaptoethanesulfonate lyase (cyclizing; (R)-[or (S)-]2-hydroxypropyl-CoM:2-mercaptoethanesulfonate lyase (epoxyalkane-ring-forming); (S)-2-hydroxypropyl-CoM:2-mercaptoethanesulfonate lyase
rxn40508 | unnamed reaction | 2-chloro-2-hydroxyethyl-CoM <=> CoM + Chloroethylene oxide | EC 4.4.1.23; MetaCyc RXN-17583
rxn07449 | 3-sulfolactate bisulfite-lyase | 3-Sulfolactate => Pyruvate + Sulfite | EC 4.4.1.24; KEGG R07633
rxn15695 | 3-sulfolactate bisulfite-lyase | (S)-3-Sulfolactate => Pyruvate + Sulfite | EC 4.4.1.24; KEGG R07633
rxn15696 | 3-sulfolactate bisulfite-lyase | (2R)-3-Sulfolactate => Pyruvate + Sulfite | EC 4.4.1.24; KEGG R07633; MetaCyc RXN-11691; Rhea 21428, 21429, 21430, 21431; also called (2R)-3-sulfolactate bisulfite-lyase (pyruvate-forming); (2R)-sulfolactate sulfo-lyase; Suy; SuyAB
rxn07450 | L-cysteate bisulfite-lyase (deaminating) | H2O + L-Cysteate => NH3 + Pyruvate + Sulfite | EC 4.4.1.25; KEGG R07634; MetaCyc 4.4.1.25-RXN; Rhea 13441, 13442, 13443, 13444; also called CuyA; L-cysteate bisulfite-lyase (deaminating, pyruvate-forming); L-cysteate sulfo-lyase; L-cysteate sulfo-lyase (deaminating)
rxn40123 | 3,5,7-trioxododecanoyl-CoA CoA-lyase (2,4-dihydroxy-6-pentylbenzoate-forming) | 3,5,7-Trioxododecanoyl-CoA => CoA + H+ + 2,4-dihydroxy-6-pentylbenzoic acid | EC 4.4.1.26; KEGG R10278; MetaCyc RXN-13612; Rhea 34123, 34124, 34125, 34126
rxn23777 | RXN-2189.c | H+ + H2S + Carbonyl sulfide => H2O + Carbon disulfide | EC 4.4.1.27; KEGG R10534; MetaCyc RXN-2189; Rhea 38147, 38148, 38149, 38150; also called carbon-disulfide hydrogen-sulfide-lyase (carbonyl-sulfide-forming)
rxn41569 | unnamed reaction | Beta-Phycoerythrocyanins-PCB84 <=> L-Cysteine-Desulfurases + (2R,3E)-phycocyanobilin | EC 4.4.1.29; MetaCyc RXN-15993
rxn41244 | unnamed reaction | Beta-Phycoerythrocyanins-PCB155 <=> L-Cysteine-Desulfurases + (2R,3E)-phycocyanobilin | EC 4.4.1.30; MetaCyc RXN-15994
rxn46619 | unnamed reaction | alpha-Phycoerythrocyanins <=> (2R,3E)-phycocyanobilin | EC 4.4.1.31; MetaCyc RXN-15988; not balanced as written (MI:C:-3/H:-6/N:-1/O:-1/R:-2/S:-1|CI:-1)
rxn41438 | unnamed reaction | Alpha-C-phycocyanin-PCB84 <=> L-Cysteine-Desulfurases + (2R,3E)-phycocyanobilin | EC 4.4.1.32; MetaCyc RXN-15984
rxn40865 | unnamed reaction | Alpha-R-phycocyanin-V-PUB <=> L-Cysteine-Desulfurases + (2R,3E)-phycoerythrobilin | EC 4.4.1.33; MetaCyc RXN-15990
rxn45891 | unnamed reaction | 2-(glutathion-S-yl)-2-methylbut-3-en-1-ol <=> GSH + (3R)-3,4-epoxy-3-methylbut-1-ene | EC 4.4.1.34; MetaCyc RXN-17592; Rhea 49568, 49569, 49570, 49571
rxn40957 | unnamed reaction | Donor-H2 + S-(hercyn-2-yl)-L-cysteine S-oxide <=> NH3 + Pyruvate + Ergothioneine + Acceptor | EC 4.4.1.36; MetaCyc RXN-14428; not balanced as written (CPDFORMERROR)
rxn42969 | unnamed reaction | ATP + L-Cysteine-Desulfurases + P2CMN <=> PPi + AMP + 2 H+ + Thyroglobulin-aminoacrylates + PCTMN | EC 4.4.1.37; MetaCyc RXN-19046